# muscarinic acetylcholine receptor M5
KEGG ortholog K04133
Symbol: CHRM5

Pathways:
- Calcium signaling pathway (map04020)
- Neuroactive ligand-receptor interaction (map04080)
- Neuroactive ligand signaling (map04082)
- Cholinergic synapse (map04725)
- Regulation of actin cytoskeleton (map04810)
- Alzheimer disease (map05010)
- Pathways of neurodegeneration - multiple diseases (map05022)

Functional classification:
- KEGG Orthology (KO) > Brite Hierarchies > Protein families: signaling and cellular processes > G protein-coupled receptors
- G protein-coupled receptors > Rhodopsin family > Biogenic amine > Acetylcholine (muscarinic)

Genes in model organisms:
- Homo sapiens (human): CHRM5
- Mus musculus (house mouse): Chrm5
- Rattus norvegicus (rat): Chrm5
- Danio rerio (zebrafish): chrm5a, chrm5b

Cross-references:
- GO: 0016907

References:
- Bonner TI et al. Cloning and expression of the human and rat m5 muscarinic acetylcholine receptor genes. Neuron 1:403-10 (1988) PMID:3272174
